Relations of Homo sapiens NXNL2 in Comparative Toxicogenomics Database, through Pathway Commons

NXNL2 is affected by 17beta-estradiol [PMID 21795739, 23019147, 36828454]; Aflatoxin B2 alpha [PMID 30157460]; Arsenic [PMID 25304211]; aflatoxin B1 [PMID 30157460]; benzo[a]pyrene [PMID 27901495, 30157460]; benzo[e]pyrene [PMID 30157460]; bisphenol A [PMID 36828454]; butanal [PMID 26079696]; clothianidin [PMID 31626844]; genistein [PMID 23019147]; methapyrilene [PMID 30157460]; paracetamol [PMID 22230336]; pentanal [PMID 26079696]; sodium arsenite [PMID 34032870]; sulforaphane [PMID 31838189]; titanium dioxide [PMID 34973136]; valproic acid [PMID 29154799]; zearalenone [PMID 36828454]; zoledronic acid [PMID 24714768].